ZACN
Organism: Homo sapiens

Complexes listed under this subunit:
1. ZACN x5 [PDB; PDB:8yx6, PDB:8yx7, PDB:8yx8]